Kinetic measurements of one enzymatic reaction
Neurospora crassa: nitronate monooxygenase (EC 1.13.12.16), ncd-2 (Q01284). Source: Involvement of a flavosemiquinone in the enzymatic oxidation of nitroalkanes catalyzed by 2-nitropropane dioxygenase (PMID 15582992).
  - forward direction
  - forward direction; rate law Michaelis-Menten; recombinant; pH 8, 30 °C; kcat/Km(1-Nitropentane) 610 ± 40 M^-1 s^-1, Km(1-Nitropentane) 0.0071 ± 0.0004 M, kcat 4.3 ± 0.1 s^-1

Reaction: O2 + 2 1-Nitropentane <-> 2 Nitrite + 2 Pentanal (SABIO-RK)
MetaNetX Reaction: MNXR133903